Mifepristone
Macaca mulatta, Comparative Toxicogenomics Database, MeSH D015735

Mifepristone results in increased expression of mRNA:
- ACP5, BYSL, CD44, CHST1, CSF1, DLX4, F3, FSTL1, HSD3B1, IL6, ITGA6, JAK1, JUN, JUNB, KDR, LEPR, MIF, MMP10, MMP3, MMP9, PDLIM7, PIAS4, PTGFR, PTGS1, RASA1, RPS7, RPS9, SCGB1A1, SERPINA1, STAT3, TGFB1, TNF, TROAP, TXN, WIF1 (PMID 19439560)

Mifepristone results in decreased expression of mRNA:
- ACP5, CSF1, CYP17A1, ERBB3, MUC1, PDLIM7, PRLR, RASA1, SCGB1A1 (PMID 19439560)

Mifepristone affects the localization of protein:
- JAK1 (PMID 19439560)

Mifepristone affects the localization of protein modified form:
- STAT3 (PMID 19439560)
